# 1-Deoxy-D-xylulose
KEGG compound C06257

Properties:
- Formula: C5H10O4
- Exact mass: 134.0579
- Mol weight: 134.13

Reactions:
- Pyridoxine <=> 1-Deoxy-D-xylulose + 4-Hydroxy-L-threonine (R01913)

Cross-references:
- CAS: 60299-43-6
- PubChem: 8496
- KNApSAcK: C00018095
- NIKKAJI: J1.514.952C
